IFNB1 (interferon beta 1)
Homo sapiens, CollecTRI2

Regulator class: other regulator or complex
Content: signed links from curated resources and from text mining of abstracts (ExTRI2); counts in brackets are statements of an increase or a decrease

Activated targets (1):
- XAF1 (XIAP associated factor 1): GOA

Repressed targets (1):
- MGMT (O-6-methylguanine-DNA methyltransferase): SIGNOR (0 up, 3 down); PMID 17564708
